CXCL17 activation of MRGPRX1receptor leading to chemotaxis (Human)
Organism: Homo sapiens
Type: Gene Ontology causal activity model

Activities in causal order:
1. chemokine activity, enabled by CXCL17 [PMID 39293486]
   input: MRGPRX1 [PMID 41167449]
   occurs in: extracellular region [PMID 23115081]
   part of: chemokine-mediated signaling pathway [PMID 41167449]
   directly positively regulates (+) step 2 (MRGPRX1 G protein-coupled receptor activity) [PMID 39293486]

2. G protein-coupled receptor activity, enabled by MRGPRX1 [PMID 41167449]
   occurs in: plasma membrane [PMID 36302898]
   part of: chemokine-mediated signaling pathway [PMID 41167449]
   indirectly positively regulates (+) step 3 (ARRB2 protein-macromolecule adaptor activity) [PMID 16611642]

3. protein-macromolecule adaptor activity, enabled by ARRB2 [PMID 22810587]
   occurs in: cytoplasm [PMID 15611106]
   part of: chemokine-mediated signaling pathway [PMID 41167449]

Gene products: ARRB2, CXCL17, MRGPRX1